MNXR150967: oleoyl-CoA,[reduced NADPH---hemoprotein reductase]:oxygen oxidoreductase (omega-hydroxylating)

Reaction: (9Z)-octadecenoyl-CoA + [Reduced NADPH---hemoprotein reductase] + O2 = (9Z)-18-hydroxyoctadecenoyl-CoA + [Oxidized NADPH---hemoprotein reductase] + H2O
Not balanced or not checked.
Compounds:
- (9Z)-octadecenoyl-CoA (MNXM1364155; chebi:57387), C39H64N7O17P3S, charge -4, SMILES CCCCCCCC/C=C\CCCCCCCC(=O)SCCNC(=O)CCNC(=O)[C@H](O)C(C)(C)COP(=O)([O-])OP(=O)([O-])OC[C@H]1O[C@@H](N2C=NC3=C2N=CN=C3N)[C@H](O)[C@@H]1OP(=O)([O-])[O-]
- [Reduced NADPH---hemoprotein reductase] (MNXM728239; keggC:C03024)
- O2 (MNXM735438; chebi:15379), O2, charge 0, SMILES O=O
- (9Z)-18-hydroxyoctadecenoyl-CoA (MNXM145831; chebi:86044), C39H64N7O18P3S, charge -4, SMILES CC(C)(COP(=O)([O-])OP(=O)([O-])OC[C@H]1O[C@@H](N2C=NC3=C2N=CN=C3N)[C@H](O)[C@@H]1OP(=O)([O-])[O-])[C@@H](O)C(=O)NCCC(=O)NCCSC(=O)CCCCCCC/C=C\CCCCCCCCO
- [Oxidized NADPH---hemoprotein reductase] (MNXM729103; keggC:C03161)
- H2O (WATER; mnx:WATER), H2O, charge 0, SMILES [H]O[H]
EC numbers: 1.14.14.129 (long-chain acyl-CoA omega-monooxygenase)

The same reaction in each source database:
- KEGG R10999 (oleoyl-CoA,[reduced NADPH---hemoprotein reductase]:oxygen oxidoreductase (omega-hydroxylating)): Oleoyl-CoA + [Reduced NADPH---hemoprotein reductase] + Oxygen <=> 18-Hydroxyoleoyl-CoA + [Oxidized NADPH---hemoprotein reductase] + H2O
